Ribosomal scanning and start codon recognition
Signed pathway graph from Reactome. Organism: Homo sapiens.
Genes (2): EIF1AX, EIF5

ATP activates or gives rise to (+) 48S complex; phosphate; ADP
48S complex activates or gives rise to (+) phosphate; ADP; EIF1AX; MP; 48S complex; EIF5
EIF1AX activates or gives rise to (+) EIF1AX; MP; 48S complex; EIF5
EIF5 activates or gives rise to (+) EIF1AX; MP; 48S complex
MP activates or gives rise to (+) EIF1AX; MP; 48S complex; EIF5